Relations of Homo sapiens LINC02098 in Comparative Toxicogenomics Database, through Pathway Commons

LINC02098 is affected by aflatoxin B1 [PMID 30157460].